MNXR105609: Y+LAT2 Utilized transport

Reaction: L-lysine [side 1] + L-citrulline [side 2] = L-lysine [side 2] + L-citrulline [side 1]
Mass and charge balanced. Transport between compartments.
Compounds:
- L-lysine (MNXM1364268; chebi:32551), C6H15N2O2, charge 1, SMILES [NH3+]CCCC[C@H]([NH3+])C(=O)[O-]
- L-citrulline (MNXM732471; chebi:57743), C6H13N3O3, charge 0, SMILES NC(=O)NCCC[C@H]([NH3+])C(=O)[O-]

The same reaction in each source database:
- BiGG r1666 (Y+LAT2 Utilized transport): L-Lysine [cytosol] + L-Citrulline [extracellular] = L-Citrulline [cytosol] + L-Lysine [extracellular]
